Organism: Homo sapiens
Source: DEPOD

Protein substrates and sites (10):
- LYN (LYN proto-oncogene, Src family tyrosine kinase): Tyr-397, Tyr-508 IEDNEyTAREG, ATEGQyQQQP- (in vitro and in vivo); PMID 10415030, 7499277
- CSK (C-terminal Src kinase): (in vitro); PMID 7507203
- JAK3 (Janus kinase 3): (in vitro); PMID 11994288
- JAK2 (Janus kinase 2): Tyr-1007, Tyr-1008 PQDKEyYKVKE, QDKEYyKVKEP (in vitro); PMID 11201744
- LCK (LCK proto-oncogene, Src family tyrosine kinase): Tyr-394, Tyr-505 IEDNEyTAREG, ATEGQyQPQP- (in vitro and in vivo); PMID 2530588, 8433999, 2141630, 8441403, 8576115, 24463463
- CD247 (CD247 molecule): Ser-88, Tyr-142 SSIRRLsTRRR, GHDGLyQGLST (in vitro); PMID 7526385, 24463463
- TYK2 (tyrosine kinase 2): Tyr-1054, Tyr-1055 PEGHEyYRVRE, EGHEYyRVRED (in vitro); PMID 11201744
- FYN (FYN proto-oncogene, Src family tyrosine kinase): Tyr-531 ATEPQyQPGEN (in vivo); PMID 1533589
- SKAP1 (src kinase associated phosphoprotein 1): Tyr-232 EKEETyDDIDG (in vivo); PMID 11909961
- JAK1 (Janus kinase 1): Tyr-1033, Tyr-1034 ETDKEyYTVKD, TDKEYyTVKDD (in vitro and in vivo); PMID 11201744, 11994288

Phosphatase: PTPRC (protein tyrosine phosphatase receptor type C)
